Skeletal muscle fiber development enabled by col6a1 Drer
Organism: Danio rerio
Type: Gene Ontology causal activity model

Activities:
1. activity of col6a1 [PMID 34992716]
   is causally upstream of or within skeletal muscle fiber development [PMID 34992716]

2. activity of col6a1 [PMID 34992716]
   is causally upstream of or within larval locomotory behavior [PMID 34992716]

3. activity of col6a1 [PMID 34992716]
   is causally upstream of or within thigmotaxis [PMID 34992716]

Gene products: col6a1